Disrupted Lipid Storage leads to Accumulation, Triglyceride
Key event relationship 3211, AOP-Wiki
Upstream event: Disrupted Lipid Storage
Downstream event: Accumulation, Triglyceride

Taxa (evidence): Vertebrates (moderate)
Life stages: Embryo (moderate), Juvenile (moderate), Adult, reproductively mature (moderate)
Sex: Male (moderate), Female (moderate)

Part of:
- Xenobiotic binding to peroxisome proliferator-activated receptors (PPARs) causes dysregulation of lipid metabolism leading to liver steatosis (AOP 529)

Description:
This Key Event Relationship describes how disrupted lipid storage in the liver results in the accumulation of triglycerides. Disruption of lipid storage and transport can be identified by excess accumulation of triglycerides or other lipids in the liver or altered ratios of expected lipid species which can ultimately lead to liver steatosis (Alves-Bezerra and Cohen 2017; Ipsen et al. 2018; Dixon et al. 2021).

Weight of evidence:
.

Biological plausibility:
Proper lipid homeostasis is controlled by the balance of lipid influx and efflux as well as the balance between lipogenesis and lipid catabolism (Ipsen et al. 2018; Kloska et al. 2020; Geng et al. 2021; Yoon et al. 2021). Therefore, disruption of this balance via diet, disease, or environmental stressor can lead to the improper storage and transport of lipids in the liver and the subsequent accumulation of triglycerides (Alves-Bezerra and Cohen; Ipsen et al. 2018).

Empirical evidence:
There is ample evidence outlining how improper lipid storage and transport can result in the accumulation of TG in the liver (Ipsen et al. 2018). For example, overexpression of diacylglycerol acyltransferases (DGAT2) in the liver resulted in increased levels of TG in mice livers (Monetti et al. 2007). Disruption of G3P acyltransferase (GPAT) enzymes in the liver, which is necessary for maintaining the balance between lipid storage and fatty acid oxidation, can result in increased TG levels in hepatocytes (Lewin et al. 2005; Alves-Bezerra and Cohen). Impaired secretion of TG as TG-enriched very low-density lipoprotein (VLDL) can result in increased TG accumulation in the liver. This connection has been demonstrated via inhibition of microsomal triglyceride transfer protein (MTP), which is critical for proper TG-VLDL packing and export, which was shown to increase TG content in liver in mice where expression was inhibited (Josekutty et al. 2013). Finally, lipid droplets (LD) are TG are stored temporarily in the liver for use in fatty acid oxidation; and thus, a disruption in regulation of the formation of LD can thus result in accumulation of TG in the liver (Alves-Bezerra and Cohen 2017). Perilipin proteins (PLIN) are critical for formation of LD and Trevino et al. (2015) demonstrated that overexpression of PLIN5 resulted an increase of TG and other lipids in mouse livers.

Uncertainties and inconsistencies:
Energy homeostasis is a complex system in vertebrates and controlled via the cross-talk of numerous pathways. Therefore, it is important to understand that factors like age, sex, and the fed state of the organism could all have a direct effect on lipid storage and subsequent fatty acid accumulation in the liver of the target organism.

Response-response relationship:
Unknown

Time scale:
Hours to Days

Feedback loops:
Lipid homeostasis is a well-studied biological process integral to vertebrates and invertebrates. The feedforward/feedback loops involved in regulating lipid storage and transport are extensive and present a challenge to properly represent in this KER summary. The authors suggest reading the reviews by Alves-Bezerra and Cohen (2017) and Ipsen et al. (2018) for comprehensive summaries of feedforward/feedback loops influencing this KER.

Taxonomic applicability:
Lipid storage and transport is a crucial biological function maintained across representative vertebrate species. However, given that species to species variation in genes and specific regulatory mechanisms do exist it is important to exercise care when looking to extrapolate across species.

References:
Alves-Bezerra, M. and Cohen, D.E., 2017. Triglyceride metabolism in the liver. Comprehensive physiology, 8(1), p.1.
Geng, Y., Faber, K.N., de Meijer, V.E., Blokzijl, H. and Moshage, H., 2021. How does hepatic lipid accumulation lead to lipotoxicity in non-alcoholic fatty liver disease?. Hepatology international, 15, pp.21-35.
Ipsen, D.H., Lykkesfeldt, J. and Tveden-Nyborg, P., 2018. Molecular mechanisms of hepatic lipid accumulation in non-alcoholic fatty liver disease. Cellular and molecular life sciences, 75, pp.3313-3327.
Josekutty, J., Iqbal, J., Iwawaki, T., Kohno, K. and Hussain, M.M., 2013. Microsomal triglyceride transfer protein inhibition induces endoplasmic reticulum stress and increases gene transcription via Ire1α/cJun to enhance plasma ALT/AST. Journal of Biological Chemistry, 288(20), pp.14372-14383.
Kloska, A., Węsierska, M., Malinowska, M., Gabig-Cimińska, M. and Jakóbkiewicz-Banecka, J., 2020. Lipophagy and lipolysis status in lipid storage and lipid metabolism diseases. International journal of molecular sciences, 21(17), p.6113.
Lewin, T.M., Wang, S., Nagle, C.A., Van Horn, C.G. and Coleman, R.A., 2005. Mitochondrial glycerol-3-phosphate acyltransferase-1 directs the metabolic fate of exogenous fatty acids in hepatocytes. American Journal of Physiology-Endocrinology and Metabolism, 288(5), pp.E835-E844.
Monetti, M., Levin, M.C., Watt, M.J., Sajan, M.P., Marmor, S., Hubbard, B.K., Stevens, R.D., Bain, J.R., Newgard, C.B., Farese, R.V. and Hevener, A.L., 2007. Dissociation of hepatic steatosis and insulin resistance in mice overexpressing DGAT in the liver. Cell metabolism, 6(1), pp.69-78.
Trevino, M.B., Mazur-Hart, D., Machida, Y., King, T., Nadler, J., Galkina, E.V., Poddar, A., Dutta, S. and Imai, Y., 2015. Liver perilipin 5 expression worsens hepatosteatosis but not insulin resistance in high fat-fed mice. Molecular endocrinology, 29(10), pp.1414-1425.
Yoon, H., Shaw, J.L., Haigis, M.C. and Greka, A., 2021. Lipid metabolism in sickness and in health: Emerging regulators of lipotoxicity. Molecular cell, 81(18), pp.3708-3730.